Thiamine diphosphate biosynthesis in Yersinia enterocolitica serotype O:8 / biotype 1B (strain NCTC 13174 / 8081)

Class: Cofactor biosynthesis

Member: Thiazole synthase, gene thiG (YE0290), UniProt A1JII4, EC 2.8.1.10
  [ThiS sulfur-carrier protein]-C-terminal-Gly-aminoethanethioate + 2-iminoacetate + 1-deoxy-D-xylulose 5-phosphate = [ThiS sulfur-carrier protein]-C-terminal Gly-Gly + 2-[(2R,5Z)-2-carboxy-4-methylthiazol-5(2H)-ylidene]ethyl phosphate + 2 H2O + H(+) [RHEA:26297]
  Location: Cytoplasm
  Function: Catalyzes the rearrangement of 1-deoxy-D-xylulose 5-phosphate (DXP) to produce the thiazole phosphate moiety of thiamine. Sulfur is provided by the thiocarboxylate moiety of the carrier protein ThiS. In vitro, sulfur can be provided by H(2)S.
  Evidence for the pathway: by sequence model
Member: tRNA sulfurtransferase, gene thiI (YE3151), UniProt A1JNR2, EC 2.8.1.4
  [ThiI sulfur-carrier protein]-S-sulfanyl-L-cysteine + a uridine in tRNA + 2 reduced [2Fe-2S]-[ferredoxin] + ATP + H(+) = [ThiI sulfur-carrier protein]-L-cysteine + a 4-thiouridine in tRNA + 2 oxidized [2Fe-2S]-[ferredoxin] + AMP + diphosphate [RHEA:24176]
  [ThiS sulfur-carrier protein]-C-terminal Gly-Gly-AMP + S-sulfanyl-L-cysteinyl-[cysteine desulfurase] + AH2 = [ThiS sulfur-carrier protein]-C-terminal-Gly-aminoethanethioate + L-cysteinyl-[cysteine desulfurase] + A + AMP + 2 H(+) [RHEA:43340]
  Location: Cytoplasm
  Evidence for the pathway: by sequence model

Sub-pathway: 4-methyl-5-(2-phosphoethyl)-thiazole from 5-(2-hydroxyethyl)-4-methylthiazole
Step 1 of 1: Hydroxyethylthiazole kinase, gene thiM (YE3599), UniProt A1JQJ2, EC 2.7.1.50
  5-(2-hydroxyethyl)-4-methylthiazole + ATP = 4-methyl-5-(2-phosphooxyethyl)-thiazole + ADP + H(+) [RHEA:24212]
  Cofactors: Mg(2+)
  Evidence for the pathway: by sequence model
